GPR4
Organism: Homo sapiens
Protein name: G protein-coupled receptor 4

Ligands in cell-cell communication lists:
AGT (Angiotensinogen): listed by NicheNet v1; predicted
AVP (Vasopressin-neurophysin 2-copeptin): listed by NicheNet v1; predicted
CCK (Cholecystokinin): listed by NicheNet v1; predicted
EDN1 (Endothelin-1): listed by NicheNet v1; predicted
EDN2 (Endothelin-2): listed by NicheNet v1; predicted
EDN3 (Endothelin-3): listed by NicheNet v1; predicted
F2 (Prothrombin): listed by NicheNet v1; predicted
GAST (Gastrin): listed by NicheNet v1; predicted
GCG (Pro-glucagon): listed by NicheNet v1; predicted
GHRL (Appetite-regulating hormone): listed by NicheNet v1; predicted
GNRH1 (Progonadoliberin-1): listed by NicheNet v1; predicted
GRP (Gastrin-releasing peptide): listed by NicheNet v1; predicted
HCRT (Hypocretin neuropeptide precursor): listed by NicheNet v1; predicted
Hydrogen: listed by MetaLinksDB; metabolite binding; score 941; score 936
NMB (Neuromedin-B): listed by NicheNet v1; predicted
NPFF (Pro-FMRFamide-related neuropeptide FF): listed by NicheNet v1; predicted
NTS (Neurotensin/neuromedin N): listed by NicheNet v1; predicted
OXT (Oxytocin-neurophysin 1 proprotein): listed by NicheNet v1; predicted
PMCH (Pro-MCH): listed by NicheNet v1; predicted
PROK1 (Prokineticin-1): listed by NicheNet v1; predicted
QRFP (Orexigenic neuropeptide QRFP): listed by NicheNet v1; predicted
SAA1 (Serum amyloid A-1 protein): listed by NicheNet v1; predicted
TRH (Pro-thyrotropin-releasing hormone): listed by NicheNet v1; predicted
UTS2 (Urotensin-2): listed by NicheNet v1; predicted
UTS2B (Urotensin-2B): listed by NicheNet v1; predicted
XCL1 (Lymphotactin): listed by NicheNet v1; predicted
XCL2 (Cytokine SCM-1 beta): listed by NicheNet v1; predicted